Candidate Homo sapiens genes, from OCR of the figure and alias matching: SNHG12, FGFR3, HOTAIR

Caption: Long non-coding RNA that regulates osteosarcoma invasion and metastasis. MALAT1, SNHG12, HOTAIR, FGFR3-AS1, and HIF2PUT are lncRNAs that govern osteosarcoma invasion and metastasis. The Erk1/2, JNK1/2, P38, PI3K/Akt, and NF-B signaling pathways control MMP-2 and MMP-9 secretion. MMP-2 and MMP-9 govern osteosarcoma cell invasion.
Paper: Differential Expression of Non-Coding RNAs in Stem Cell Development and Therapeutics of Bone Disorders. Anurag Mishra, et al. Cells. 2023 Apr;12(8). PMC10137108, F3
Pathway figure: Long non-coding RNA that regulates osteosarcoma invasion and metastasis
